# (Glc)1 (GlcNAc)1 (Man)7
KEGG glycan G02867

## Properties
Mass: 1518.3
Composition: (Glc)1 (GlcNAc)1 (Man)7

## Cross-references
CCSD
:
13265
15624
16533
GlyTouCan:
G77980YT
JCGGDB:
JCGG-STR009799
